Ddes_0528, DESPIG_03026 regulon
Desulfovibrio piger ATCC 29098, RegPrecise 3

Biological process: Nitrosative stress response
Regulator family: CRP
Regulator locus tag: DESPIG_03026
Regulog: Ddes_0528, DESPIG_03026 - Desulfovibrionales
Regulator type: Transcription factor
Size: 2 genes in 1 operons
Method: comparative genomics reconstruction; positions are relative to the first gene's start codon

Regulated operons:
Operon DESPIG_03025-hcpR2
  Sites: CTGTGAAAAGATTCCCTG at -107 (score 5.3); TTGTGACGATGGTCACAG at -87 (score 6.1)
  DESPIG_03025: Hybrid cluster protein
  hcpR2 (DESPIG_03026): transcriptional regulator, Crp/Fnr family
